SPATA6
Organism: Homo sapiens
Identifier: Q9NWH7
Protein name: Spermatogenesis-associated protein 6

Regulation collected from pathway and interaction resources:
- FOXP3 (Forkhead box protein P3) regulates transcription of SPATA6 [HTRIdb; PMID 20554955]

Intercellular roles and location: ecm, intracellular, secreted